SNRPD1: innate immunity interactions
Curated in InnateDB. Organism: Homo sapiens.

EED interacts with SNRPD1 (physical association). anti bait coimmunoprecipitation, epithelial cell, prostate gland, PMID 24457600; affinity chromatography technology, PMID 24457600
EZH2 interacts with SNRPD1 (physical association). anti bait coimmunoprecipitation, epithelial cell, prostate gland, PMID 24457600; affinity chromatography technology, PMID 24457600
RNF2 interacts with SNRPD1 (physical association). coimmunoprecipitation, epithelial cell, prostate gland, PMID 24457600; affinity chromatography technology, PMID 24457600
SNRPD1 interacts with GFI1 (physical association). two hybrid, PMID 19506020
SNRPD1 physically interacts with CTNNB1 (physical interaction). coimmunoprecipitation, kidney cell line, PMID 15492215
SUZ12 interacts with SNRPD1 (physical association). anti bait coimmunoprecipitation, epithelial cell, prostate gland, PMID 24457600; affinity chromatography technology, PMID 24457600